Interplay between G protein-coupled receptor kinase 2 (GRK2) and histone deacetylase 6 (HDAC6) at the crossroads of epithelial cell motility
The interplay between G protein-coupled receptor kinase 2 (GRK2) and histone deacetylase 6 (HDAC6) at the crossroads of epithelial cell motility. Vanesa Lafarga, et al. Cell Adh Migr. 2012 Nov 1;6(6):495-501. PMC3547893, F1

Figure 1. (A) Schematic representation of the relevant molecular partners/substrates of GRK2 and HDAC6 involved in the migration of different cell types. The overall effect of GRK2 and HDAC6 on cell migration (either positive or negative), as well as the relative contribution of their catalytic or scaffolding-dependent activities, will be dependent on the cell type and the signaling context. See main text for details. (B) Model depicting the intertwinement of GRK2-mediated regulation of GIT-1 scaffolding functions and of HDAC6’s tubulin-deacetylase activity in directed cell motility. In the lamellipodium, GRK2 would be recruited in a Gβγ-dependent manner to sites of the plasma membrane wherein chemotactic activation is taking place. At such specific locations, the dynamic association of GRK2 to the GIT1 scaffold (enhanced upon tyrosine phosphorylation of GRK2 and decreased upon phosphorylation by ERK at S670), would facilitate the localized activation of the Rac/PAK/MEK/ERK pathway, leading to increased focal contact turnover and cortical F-actin polymerization. Concomitantly, phosphorylation of GRK2 at S670 by MAPK would switch on the ability of GRK2 to phosphorylate co-localized HDAC6. Phosphorylated HDAC6 would display a higher deacetylase activity toward tubulin, contributing to keep down the acetylation of pioneer, highly dynamic MTs specifically at the lamellipodium. The presence of hypoacetylated MTs would stimulate cortical F-actin polymerization by helping to recruit at their plus-ends different Rac activators, such as IQGAP1 via the MT-interacting +TIP protein CLIP-170 or other small G proteins-GEF activities. In addition, targeting of focal contacts by dynamic cortical MTs at the lamellipodium prevents their maturation into focal adhesions. Theses contacting MTs release “relaxing” signals that trigger dissolution of focal contacts, probably as result of the local, +TIP protein-mediated downregulation of RhoA. The concerted action of hypoacetylated MTs and GIT-1 signalosomes at the leading edge of migrating cells could contribute to generate/reinforce cortical polarity and cellular protrusion.

Possible Homo sapiens genes, matched automatically to the figure's text: SP1, HDAC6, GRK2, FPR1
